EC 2.1.1.104: caffeoyl-CoA O-methyltransferase (BRENDA) (part 2 of 3)
Reaction: S-adenosyl-L-methionine + caffeoyl-CoA = S-adenosyl-L-homocysteine + Feruloyl-CoA

Riboulet, C.; Guillaumie, S.; Mechin, V.; Bosio, M.; Pichon, M.; Goffner, D.; Lapierre, C.; Pollet, B.; Lefevre, B.; Martinant, J.; Barriere, Y. Kinetics of phenylpropanoid gene expression in maize growing internodes: relationships with cell wall deposition (2009), Crop Sci., 49, 211-223.
Organisms: Zea mays
Protein: CCOAOMT2 (Q9XGD5), CCOAOMT1 (Q9XGD6) (isozyme CCoAOMT5; CCOAOMT2 (Q9XGD5): isozyme CCoAOMT2; CCOAOMT1 (Q9XGD6): isozyme CCoAOMT1)
Natural substrates and products: S-adenosyl-L-methionine + caffeoyl-CoA -> S-adenosyl-L-homocysteine + feruloyl-CoA
Cofactors: S-adenosyl-L-methionine
Cloning: isozyme CCoAOMT1, DNA and amino acid sequence determination and analysis, expression profile, overview; isozyme CCoAOMT2, DNA and amino acid sequence determination and analysis, expression profile, overview; isozyme CCoAOMT5, DNA and amino acid sequence determination and analysis, expression profile, overview
Names used: caffeoyl-CoA 3-O-methyltransferase; CCoAMT

Sekhar Pagadala, N.; Arha, M.; Reddy, P.S.; Kumar, R.; Sirisha, V.L.; Prashant, S.; Janardhan Reddy, K.; Khan, B.; Rawal, S.K.; Kavi Kishor, P.B. Phylogenetic analysis, homology modelling, molecular dynamics and docking studies of caffeoyl-CoA-O-methyl transferase (CCoAOMT 1 and 2) isoforms isolated from subabul (Leucaena leucocephala) (2009), J. Mol. Model., 15, 203-221.
Organisms: Leucaena leucocephala
Protein: Q0N3X0, Q0N3X1 (Q0N3X0: CCoAOMT 2; i.e. Leucaena glauca, isozyme CCoAOMT 2; Q0N3X1: CCoAOMT 1; i.e. Leucaena glauca, isozyme CCoAOMT 1)
Natural substrates and products: S-adenosyl-L-methionine + 5-hydroxy-feruloyl-CoA -> S-adenosyl-L-homocysteine + sinapoyl-CoA; S-adenosyl-L-methionine + caffeoyl-CoA -> S-adenosyl-L-homocysteine + feruloyl-CoA
Substrates and products: CoA and caffeoyl CoA are binding with high affinity to the enzymes in the presence and absence of S-adenosyl-L-methionine, thereby with higher affinity to isozyme CCoAOMT2 than CCoAOMT1, molecular dynamics, simulations, and docking analysis, overview. Conserved active site residues Met58, Thr60, Val63, Glu82, Gly84, Ser90, Asp160, Asp162, Thr169, Asn191 and Arg203 in CCoAOMT1 and CCoAOMT2 enzymes create the positive charge to balance the negatively charged caffeoyl CoA and play an important role in maintaining a functional conformation and are directly involved in donor substrate binding
Cofactors: S-adenosyl-L-methionine
Function: metabolism (the enzyme is involved in lignin biosynthesis especially in the formation of cell wall ferulic esters of plants. It plays a pivotal role in the methylation of the 3-hydroxyl group of caffeoyl CoA)
Subunits: isozyme CCoAOMT 1, three dimensional structure building by computational methods, overview; isozyme CCoAOMT 2, three dimensional structure building by computational methods, overview
Cloning: isozyme CCoAOMT 1, DNA and amino acid sequence determination and analysis, phylogenetic analysis; isozyme CCoAOMT 2, DNA and amino acid sequence determination and analysis, phylogenetic analysis
Names used: caffeoyl-CoA-O-methyl transferase 1; caffeoyl-CoA-O-methyl transferase 2; CCoAOMT 1; CCoAOMT 2

Miao, L.; Shou, S.; Zhu, Z.; Jiang, F.; Zai, W.; Yang, Y. Isolation of a novel tomato caffeoyl CoA 3-O-methyltransferase gene following infection with the bacterium Ralstonia solanacearum (2008), J. Phytopathol., 156, 588-596.
Organisms: Solanum lycopersicum, Solanum peruvianum
Protein: CCoAOMT (A8IFQ7) [Solanum lycopersicum]; resistant genotype against Ralstonia solanacearum [Solanum peruvianum]
Function: physiological function (CCoAOMT gene may play a role in innate generalized response to pathogen infection. CCoAOMT gene plays an essential role in the synthesis of guaiacyl lignin units and supply substrates for the synthesis of syringyl lignin units) [Solanum peruvianum, Solanum lycopersicum]
Expression: down-regulated (CCoAOMT is downregulated in susceptible tomato following infection with the bacterium Ralstonia solanacearum) [Solanum lycopersicum]
Source tissue: leaf [Solanum peruvianum, Solanum lycopersicum]
Variants: T51A (the mutation confers resistance to the bacterium Ralstonia solanacearum, resistance in F2 population is derived from a cross between a bacterial wilt-resistant variety, T51A, and a bacterial wilt-susceptible variety, T9230) [Solanum lycopersicum]
Cloning: gene CCoAOMT, DNA and amino acid sequence determination and analysis, sequence comparison and phylogenetic analysis, genotyping [Solanum peruvianum, Solanum lycopersicum]
Names used: caffeoyl CoA 3-O-methyltransferase [Solanum peruvianum, Solanum lycopersicum]; CCoAOMT [Solanum peruvianum, Solanum lycopersicum]

Day, A.; Neutelings, G.; Nolin, F.; Grec, S.; Habrant, A.; Cronier, D.; Maher, B.; Rolando, C.; David, H.; Chabbert, B.; Hawkins, S. Caffeoyl coenzyme A O-methyltransferase down-regulation is associated with modifications in lignin and cell-wall architecture in flax secondary xylem (2009), Plant Physiol. Biochem., 47, 9-19.
Organisms: Linum usitatissimum
Protein: Q4JHB1
Natural substrates and products: CCoAOMT down-regulation induces changes in xylem cell-wall structure and the lignin fractions; S-adenosyl-L-methionine + 5-hydroxy-feruloyl-CoA -> S-adenosyl-L-homocysteine + sinapoyl-CoA; S-adenosyl-L-methionine + caffeic acid -> S-adenosyl-L-homocysteine + ferulic acid; S-adenosyl-L-methionine + caffeoyl-CoA -> S-adenosyl-L-homocysteine + feruloyl-CoA
Substrates and products: flax CCoAOMT possesses a small, but probably significant 5' methylating activity, in addition to a more usual 3' methylating activity; S-adenosyl-L-methionine + 5-hydroxy-feruloyl-CoA -> S-adenosyl-L-homocysteine + sinapoyl-CoA (3' methylating activity); S-adenosyl-L-methionine + caffeoyl-CoA -> S-adenosyl-L-homocysteine + feruloyl-CoA (preferred substrate, 3' methylating activity)
Cofactors: S-adenosyl-L-methionine
KM: 0.0015 mM for caffeoyl-CoA (recombinant enzyme, 30°C); 0.039 mM for caffeic acid (recombinant enzyme, 30°C)
Function: metabolism (the enzyme catalyzes central essential reactions in the lignin biosynthesis, pathway overview)
Source tissue: stem
Variants: enzyme downregulation leads to reduced lignin quantity a modified syringyl/guaiacyl lignin monomer ratio in the non-condensed lignin fraction, together with altered xylem organization, reduced cell-wall thickness and the appearance of an irregular xylem phenotype, phentypes of two independently down-regulated lines, overview
Subunits: x * 27900, about, sequence calculation
Molecular weight: 27900 Da (x * 27900, about, sequence calculation)
Temperature optimum: 30 °C (assay at)
pI: 5.3 (sequence calculation)
Cloning: DNA and amino acid sequence determination and analysis, sequence comparison and phylogenetic analysis, expression of the His-tagged enzyme in Escherichia coli strain BL21(DE3)
Purification: recombinant His-tagged enzyme from Escherichia coli strain BL21(DE3), removal of the His-tag
Names used: caffeoyl coenzyme A O-methyltransferase; CCoAOMT; the enzyme belongs to the O-methyltransferase superfamily

Phogat, N.; Vindal, V.; Kumar, V.; Inampudi, K.K.; Prasad, N.K. Sequence analysis, in silico modeling and docking studies of caffeoyl CoA-O-methyltransferase of Populus trichopora (2010), J. Mol. Model., 16, 1461-1471.
Organisms: Populus trichocarpa
Protein: CCOAOMT1 (O65862), CCOAOMT2 (O65922)
Substrates and products: CCoAOMT2 possesses more affinity toward caffeoyl CoA, feruloyl CoA, 5-hydroxy feruloyl CoA and sinapoyl CoA than CCoAOMT1
Names used: caffeoyl CoA-O-methyltransferase; CCoAOMT1; CCoAOMT2

Widiez, T.; Hartman, T.G.; Dudai, N.; Yan, Q.; Lawton, M.; Havkin-Frenkel, D.; Belanger, F.C. Functional characterization of two new members of the caffeoyl CoA O-methyltransferase-like gene family from Vanilla planifolia reveals a new class of plastid-localized O-methyltransferases (2011), Plant Mol. Biol., 76, 475-488.
Organisms: Vanilla planifolia
Protein: F2YP45, F2YP46
Substrates and products: enzyme prefers as a substrate the flavone tricetin. Enzyme shows a lower activity with vanillin precursor, 3,4-dihydroxybenzaldehyde, than with tricetin; S-adenosyl-L-methionine + 3,4-dihydroxybenzaldehyde -> ? (moderate activity); S-adenosyl-L-methionine + 5-hydroxyconiferaldehyde -> ? (low activity); S-adenosyl-L-methionine + 5-hydroxyconiferaldehyde -> ? (moderate activity); S-adenosyl-L-methionine + 5-hydroxyferulic acid -> ? (high activity); S-adenosyl-L-methionine + 5-hydroxyferulic acid ethyl ester -> ? (high activity); S-adenosyl-L-methionine + caffeic acid -> ? (low activity); S-adenosyl-L-methionine + caffeic acid ethyl ester -> ? (low activity); S-adenosyl-L-methionine + caffeic acid ethyl ester -> ? (moderate activity); S-adenosyl-L-methionine + caffeoyl-CoA -> S-adenosyl-L-homocysteine + feruloyl-CoA (moderate activity); S-adenosyl-L-methionine + caffeoylaldehyde -> ? (low activity); S-adenosyl-L-methionine + myricetin -> ? (high activity); S-adenosyl-L-methionine + quercetin -> ? (moderate activity); S-adenosyl-L-methionine + tricetin -> S-adenosyl-L-homocysteine + selgin (highest activity; product: tricin, also identified as product)
KM: 0.109 mM for tricetin (pH 7.5, 30°C); 0.158 mM for tricetin (pH 7.5, 30°C)
kcat: 0.011 s-1 for tricetin (pH 7.5, 30°C); 0.0913 s-1 for tricetin (pH 7.5, 30°C)
kcat/KM: 0.069 mM-1 s-1 for tricetin (pH 7.5, 30°C); 0.838 mM-1 s-1 for tricetin (pH 7.5, 30°C)
Source tissue: leaf (high expression); pod (low expression); pod (highly expressed in the hair cells of the developing pod)
Molecular weight: 27930 Da (calculated from cDNA); 33220 Da (calculated from cDNA)
pH optimum: 7.5 (assay at)
Temperature optimum: 30 °C (assay at)
Cloning: expressed in Escherichia coli as a His-tagged fusion protein
Purification: using Ni-NTA chromatography
Names used: caffeoyl CoA O-methyltransferase; Vp-OMT4; Vp-OMT5

Ghosh, R.; Choi, B.; Jeong, M.; Bae, D.; Shin, S.; Park, S.; Lim, H.; Kim, J.; Bae, H. Comparative transcriptional analysis of caffeoyl-coenzyme A 3-O-methyltransferase from Hibiscus cannabinus L., during developmental stages in various tissues and stress regulation (2012), Plant OMICS, 5, 184-193.
Organisms: Hibiscus cannabinus
Protein: CCoAOMT (I6ZPR8)
Expression: up-regulated (stress treatments highly induces the expression of CCoAOMT transcripts in the stems of 3-week-old kenaf. Cold and H2O2-treated samples show the highest levels of expression at 6 and 24 h after treatment, respectively)
Source tissue: flower (highest expression is noted in mature flower tissues); the kenaf CCoAOMT transcript is detected in all plant tissues and organs
Molecular weight: 27910 Da (calculated from cDNA)
Names used: caffeoyl-coenzyme A 3-o-methyltransferase; CCoAOMT

Fellenberg, C.; van Ohlen, M.; Handrick, V.; Vogt, T. The role of CCoAOMT1 and COMT1 in Arabidopsis anthers (2012), Planta, 236, 51-61.
Organisms: Arabidopsis thaliana
Protein: CCOAOMT1 (O49499)
Source tissue: anther; stamen (tapetum of young stamen)
Subunits: x * 29000, SDS-PAGE
Molecular weight: 29000 Da (x * 29000, SDS-PAGE)
Names used: CCoAOMT1

Naaz, H.; Pandey, V.P.; Singh, S.; Dwivedi, U.N. Structure-function analyses and molecular modeling of caffeic acid-O-methyltransferase and caffeoyl-CoA-O-methyltransferase: revisiting the basis of alternate methylation pathways during monolignol biosynthesis (2013), Biotechnol. Appl. Biochem., 60, 170-189.
Organisms: Medicago sativa
Protein: CCOMT (Q40313)
Substrates and products: in silico studies suggest that alcoholic and aldehydic substrates are preferred to those of caffeic, sinapic, and ferulic acid by both caffeic acid-O-methyltransferase, EC 2.1.1.68, and caffeoyl-coenzyme A-O-methyltransferase with a marked preference for CoA ester substrates over free acids, aldehydes, and alcohols
Crystal structure: molecular docking of 16 putative substrates (intermediates of monolignol biosynthesis pathway). Both caffeic acid-O-methyltransferase, EC 2.1.1.68, and caffeoyl-coenzyme A-O-methyltransferase interact with all 16 substrates in a similar manner, with thiol esters being the most potent and binding of these putative substrates to caffeoyl-coenzyme A-O-methyltransferase being more efficient
Names used: CCOMT

Wils, C.R.; Brandt, W.; Manke, K.; Vogt, T. A single amino acid determines position specificity of an Arabidopsis thaliana CCoAOMT-like O-methyltransferase (2013), FEBS Lett., 587, 683-689.
Organisms: Arabidopsis thaliana
Protein: At4g26220 (Q9C5D7)
Substrates and products: enzyme shows a strong preference for methylating the para position of flavanones and dihydroflavonols, whereas flavones and flavonols are methylated in the meta-position; S-adenosyl-L-methionine + caffeic acid -> S-adenosyl-L-homocysteine + ferulic acid (10% of the activity with luteolin; product: synthesis of a single meta-methylated product); S-adenosyl-L-methionine + caffeoyl-CoA -> S-adenosyl-L-homocysteine + feruloyl CoA (33% of the activity with luteolin); S-adenosyl-L-methionine + dihydroquercetin -> S-adenosyl-L-homocysteine + ? (2.5% of the activity with luteolin); S-adenosyl-L-methionine + eriodictyol -> S-adenosyl-L-homocysteine + eriodictoyl-3'-O-methylether + eriodictoyl-4'-O-methylether (15% of the activity with luteolin; product: 80% para product versus 20% meta in the wild type); S-adenosyl-L-methionine + esculetin -> S-adenosyl-L-homocysteine + ? (20% of the activity with luteolin); S-adenosyl-L-methionine + luteolin -> S-adenosyl-L-homocysteine + scoparol (product: synthesis of a single meta-methylated product); S-adenosyl-L-methionine + quercetin -> S-adenosyl-L-homocysteine + isorhamnetin (60% of the activity with luteolin; product: synthesis of a single meta-methylated product)
KM: 0.025 mM for eriodictyol (mutant G46Y, pH 7.5, 37°C); 0.063 mM for eriodictyol (wild-type, pH 7.5, 37°C); 0.28 mM for eriodictyol (mutant G46Y/W193F/R194M/I195K, pH 7.5, 37°C)
kcat: 0.023 s-1 for eriodictyol (mutant G46Y, pH 7.5, 37°C); 0.029 s-1 for eriodictyol (mutant G46Y/W193F/R194M/I195K, pH 7.5, 37°C); 0.08 s-1 for eriodictyol (wild-type, pH 7.5, 37°C)
kcat/KM: 0.102 mM-1 s-1 for eriodictyol (mutant G46Y/W193F/R194M/I195K, pH 7.5, 37°C); 0.92 mM-1 s-1 for eriodictyol (mutant G46Y, pH 7.5, 37°C); 1.3 mM-1 s-1 for eriodictyol (wild-type, pH 7.5, 37°C)
Variants: G46Y (mutation is sufficient for a reversal of the unusual para- back to meta-O-methylation of flavanones and dihydroflavonols); G46Y/W193F/R194M/I195K (methylation in meta-position is preferred, mutations reduce the affinity for eriodictyol due to almost no interactions of the side chains with the substrate)
Names used: At4g26220

Li, X.; Chen, W.; Zhao, Y.; Xiang, Y.; Jiang, H.; Zhu, S.; Cheng, B. Downregulation of caffeoyl-CoA O-methyltransferase (CCoAOMT) by RNA interference leads to reduced lignin production in maize straw (2013), Genet. Mol. Biol., 36, 540-546.
Organisms: Zea mays
Protein: Q5GLK6
Function: physiological function (downregulation by RNAi leads to a 22.4% decrease in Klason lignin content and a 23.3% increase in cellulose content compared with wild-type. The lignin monomer composition of the RNAi plants shows a 57.08% higher S/G ratio than wild-type plants. Histological staining of lignin with Wiesner reagent produces slightly more coloration in the xylem and sclerenchyma than in wild-type plants)
Names used: CCoAOMT1

Zhang, Y.; Lv, H.P.; Ma, C.Y.; Guo, L.; Tan, J.F.; Peng, Q.H.; Lin, Z. Cloning of a caffeoyl-coenzyme A O-methyltransferase from Camellia sinensis and analysis of its catalytic activity (2015), J. Zhejiang Univ. Sci. B, 16, 103-112.
Organisms: Camellia sinensis
Substrates and products: S-adenosyl-L-methionine + epigallocatechin-3-O-gallate -> S-adenosyl-L-homocysteine + ? (product: methylation occurs in 3'-, 3''- and 4''-position)
KM: 0.101 mM for epigallocatechin-3-O-gallate (pH 6.8, 35°C); 0.16 mM for S-adenosyl-L-methionine (pH 6.8, 35°C)
kcat: 0.049 s-1 for S-adenosyl-L-methionine (pH 6.8, 35°C); 0.184 s-1 for epigallocatechin-3-O-gallate (pH 6.8, 35°C)
kcat/KM: 0.31 mM-1 s-1 for S-adenosyl-L-methionine (pH 6.8, 35°C); 1.84 mM-1 s-1 for epigallocatechin-3-O-gallate (pH 6.8, 35°C)
Source tissue: leaf (expression during the early stages of leaf maturity, expression increases at advanced stages of leaf maturity)
Subunits: x * 28000, SDS-PAGE, x * 28000, calculated
Molecular weight: 28000 Da (x * 28000, SDS-PAGE, x * 28000, calculated)

Zhang, J.; Erickson, L. Harvest-inducibility of the promoter of alfalfa S-adenosyl-L-methionine: Trans-caffeoyl-CoA3-O-methyltransferase gene (2012), Mol. Biol. Rep., 39, 2489-2495.
Organisms: Medicago sativa
Function: physiological function (transgenic plants of tobacco and Medicago truncatula containing the GUS gene driven by the hi12 promoter show GUS expression following harvesting)
Expression: up-regulated (gene expression is strongly induced by harvesting and wounding but not by heat shock. The promoter of the hi12 gene contains several stress response cis-elements)
Names used: hi12

Brandt, W.; Manke, K.; Vogt, T. A catalytic triad - Lys-Asn-Asp - is essential for the catalysis of the methyl transfer in plant cation-dependent O-methyltransferases (2015), Phytochemistry, 113, 130-139.
Organisms: Mesembryanthemum crystallinum
Protein: Q6YI95
Substrates and products: a catalytic triad, consisting of Lys157-Asn181-Asp228 residues is required for complete methyl transfer in case of a cation-dependent phenylpropanoid and flavonoid O-methyl transferase. This triad appears essential for efficient methyl transfer to catechol-like hydroxyl group in phenolics. The triad is conserved among all characterized plant caffeoyl coenzyme A O-methyltransferase-like enzymes; S-adenosyl-L-methionine + eriodictyol -> S-adenosyl-L-homocysteine + homoeriodictyol (product: single product); S-adenosyl-L-methionine + quercetagetin -> S-adenosyl-L-homocysteine + quercetagetin 6,3'-di-O-methylether
KM: 0.00033 mM for quercetagetin (wild-type, pH 7.5, temperature not specified in the publication); 0.0014 mM for quercetagetin (mutant D228A, pH 7.5, temperature not specified in the publication); 0.003 mM for eriodictyol (wild-type, pH 7.5, temperature not specified in the publication); 0.0098 mM for quercetagetin (mutant N181A, pH 7.5, temperature not specified in the publication); 0.0225 mM for eriodictyol (mutant D228A, pH 7.5, temperature not specified in the publication); 0.184 mM for eriodictyol (mutant K157A, pH 7.5, temperature not specified in the publication); 0.249 mM for quercetagetin (mutant K157A, pH 7.5, temperature not specified in the publication)
kcat: 0.0016 s-1 for eriodictyol (mutant K157A, pH 7.5, temperature not specified in the publication); 0.0021 s-1 for quercetagetin (mutant N181A, pH 7.5, temperature not specified in the publication); 0.0028 s-1 for eriodictyol (mutant D228A, pH 7.5, temperature not specified in the publication); 0.0116 s-1 for quercetagetin (mutant D228A, pH 7.5, temperature not specified in the publication); 0.078 s-1 for quercetagetin (wild-type, pH 7.5, temperature not specified in the publication); 0.1 s-1 for eriodictyol (wild-type, pH 7.5, temperature not specified in the publication); 0.106 s-1 for quercetagetin (mutant K157A, pH 7.5, temperature not specified in the publication)
kcat/KM: 0.0086 mM-1 s-1 for eriodictyol (mutant K157A, pH 7.5, temperature not specified in the publication); 0.123 mM-1 s-1 for eriodictyol (mutant D228A, pH 7.5, temperature not specified in the publication); 0.214 mM-1 s-1 for quercetagetin (mutant N181A, pH 7.5, temperature not specified in the publication); 0.426 mM-1 s-1 for quercetagetin (mutant K157A, pH 7.5, temperature not specified in the publication); 8.285 mM-1 s-1 for quercetagetin (mutant D228A, pH 7.5, temperature not specified in the publication); 33.2 mM-1 s-1 for eriodictyol (wild-type, pH 7.5, temperature not specified in the publication); 237 mM-1 s-1 for quercetagetin (wild-type, pH 7.5, temperature not specified in the publication)
Variants: D228A (only residual enzyme activities are detectable); K157A (mutation decreases Km but not the kcat value of eriodictyol, a single, unusual product is formed, namely the yellow fluorescing quercetagetin 5-O-methyl ether); N181A (complete loss of activity with eriodictyol)

Ma, Q.H.; Luo, H.R. Biochemical characterization of caffeoyl coenzyme A 3-O-methyltransferase from wheat (2015), Planta, 242, 113-122.
Organisms: Triticum aestivum
Substrates and products: very poor substrates: 4-coumarate, caffeate, ferulate, 5-hydroxyferulate and sinapate, coumarylaldehyde, caffeoyaldehyde, coniferaldehyde, 5-hydroxyconiferaldehyde, sinapaldehyde, 4-coumaryl alcohol, caffeoyl alcohol, coniferyl alcohol, 5-hydroxyconiferyl alcohol and sinapyl alcohol; products: (not stated); S-adenosyl-L-methionine + 5-hydroxyferuoyl-CoA -> S-adenosyl-L-homocysteine + sinapoyl-CoA; S-adenosyl-L-methionine + caffeoyl-CoA -> S-adenosyl-L-homocysteine + feruloyl-CoA
Source tissue: root and stem, high expression; stem and root, high expression
Subunits: x * 28802, calculated
Molecular weight: 28802 x * 28802, calculated
Temperature optimum: 30
pI: calculated 4.9
Cloning: expression in Escherichia coli
KM (mM): 0.0022 5-hydroxyferuoyl-CoA pH 7.5, 30°C; 0.112 caffeoyl-CoA pH 7.5, 30°C
Organism: cv. H4564 and C6001
Temperature Range [°C]: 40 40% of maximum activity; 50 almost complete loss of activity
pH Optimum: 7.5
pH Range: 5.5 40% of maximum activity; 8.5 40% of maximum activity

Wang, Z.; Ge, Q.; Chen, C.; Jin, X.; Cao, X.; Wang, Z. Function analysis of caffeoyl-CoA O-methyltransferase for biosynthesis of lignin and phenolic acid in Salvia miltiorrhiza (2017), Appl. Biochem. Biotechnol., 181, 562-572 .
Organisms: Salvia miltiorrhiza
Protein: H9BEW0
Natural substrates and products: S-adenosyl-L-methionine + caffeoyl-CoA -> S-adenosyl-L-homocysteine + feruloyl-CoA
Function: physiological function (the enzyme is involved in lignin biosynthesis and affects the accumulation of phenolic acids)
Expression: up-regulated (enzyme expression is induced by methyl jasmonate and XC-1 treatment)
Source tissue: flower; leaf; root; stem (highest expression)
Names used: CCoAOMT

Yang, S.; Wu, T.; Ding, C.; Zhou, P.; Chen, Z.; Gou, J. SAHH and SAMS form a methyl donor complex with CCoAOMT7 for methylation of phenolic compounds (2019), Biochem. Biophys. Res. Commun., 520, 122-127 .
Organisms: Arabidopsis thaliana, Arabidopsis thaliana Col-0
Protein: At4g26220 (Q9C5D7) [Arabidopsis thaliana, Arabidopsis thaliana Col-0]
Natural substrates and products: enzyme CCoAOMT7 binds to S-adenosyl-L-homocysteine hydrolase (SAHH) and S-adenosyl-L-methionine synthases (SAMSs) in vivo [Arabidopsis thaliana, Arabidopsis thaliana Col-0]; S-adenosyl-L-methionine + caffeoyl-CoA -> S-adenosyl-L-homocysteine + feruloyl-CoA [Arabidopsis thaliana, Arabidopsis thaliana Col-0]; S-adenosyl-L-methionine + luteolin -> S-adenosyl-L-homocysteine + scoparol [Arabidopsis thaliana, Arabidopsis thaliana Col-0]
Substrates and products: CCoAOMT7 in Arabidopsis thaliana shows a strong preference to methylate para-position of flavanones and dihydroflavonols, and also a relatively lower activity on caffeoyl-CoA using S-adenosyl-L-methionine (SAM or AdoMet) as methyl donor to produce feruloyl-CoA. CCoAOMT7 also shows methyltransferase activity on caffeoyl CoA, although it shows the highest activity on luteolin, a kind of flavonoids [Arabidopsis thaliana, Arabidopsis thaliana Col-0]
Cofactors: S-adenosyl-L-methionine [Arabidopsis thaliana]
Function: malfunction (interruptions of endogenous SAHH1 by artificial miRNA or SAMSs by T-DNA insertion significantly reduce ferulate contents in the stem cell wall) [Arabidopsis thaliana]; physiological function (ferulate is methylated from caffeoyl-CoA using S-adenosyl-L-methionine (SAM) as methyl donor catalyzed by caffeoyl CoA methyltransferase (CCoAOMT). Arabidopsis thaliana CCoAOMT7 contributes to ferulate content in the stem cell wall. CCoAOMT7 further binds to S-adenosyl-L-homocysteine hydrolase (SAHH), a critical step in SAM synthesis to release feedback suppression on CCoAOMT. CCoAOMT7 also binds S-adenosyl-L-methionine synthases (SAMSs) in vivo, which is mediated by SAHH1. Enzyme CCoAOMT7 is required for cell wall-bound ferulic esters) [Arabidopsis thaliana]
Localisation: cell wall [Arabidopsis thaliana]
Source tissue: stem [Arabidopsis thaliana]
Cloning: gene At4g26220, recombinant expression of the enzyme in yeast cells, coexpression with enzymes S-adenosyl-L-methionine synthase (SAMS)1, SAMS2, SAMS3, SAMS4, methionine synthase (MS)1, MS2, S-adenosyl-L-homocysteine hydrolase (SAHH)1, and SAHH2 for the yeast two-hybrid interaction analysis, overview. Quantitative real-time reverse transcript-PCR expression analysis [Arabidopsis thaliana]
Names used: caffeoyl CoA methyltransferase [Arabidopsis thaliana]; caffeoyl CoA methyltransferase 7 [Arabidopsis thaliana]; CCoAOMT [Arabidopsis thaliana]; CCoAOMT7 [Arabidopsis thaliana]

Xie, H.; Engle, N.L.; Venketachalam, S.; Yoo, C.G.; Barros, J.; Lecoultre, M.; Howard, N.; Li, G.; Sun, L.; Srivastava, A.C.; Pattathil, S.; Pu, Y.; Hahn, M.G.; Ragauskas, A.J.; Nelson, R.S.; Dixon, R.A.; Tschaplinski, T.J.; Blancaflor, E.B.; Tang, Y. Combining loss of function of folylpolyglutamate synthetase1 and caffeoyl-CoA 3-O-methyltransferase1 for lignin reduction and improved saccharification efficiency in Arabidopsis thaliana (2019), Biotechnol. Biofuels, 12, 108 .
Organisms: Arabidopsis thaliana
Natural substrates and products: S-adenosyl-L-methionine + caffeoyl-CoA -> S-adenosyl-L-homocysteine + feruloyl-CoA
Function: malfunction (lignin levels are reduced in enzyme mutants)
Source tissue: stem (the enzyme is highly expressed in stem, especially in the top portion of 6-week-old stem where lignification is occurring)
Names used: caffeoyl-CoA 3-O-methyltransferase; CCoAOMT

Xia, Y.; Liu, J.; Wang, Y.; Zhang, X.; Shen, Z.; Hu, Z. Ectopic expression of Vicia sativa caffeoyl-CoA O-methyltransferase (VsCCoAOMT) increases the uptake and tolerance of cadmium in Arabidopsis (2018), Environ. Exp. Bot., 145, 47-53 .
Organisms: Vicia sativa
Natural substrates and products: S-adenosyl-L-methionine + caffeoyl-CoA -> S-adenosyl-L-homocysteine + feruloyl-CoA
Function: physiological function (the enzyme confers resistance against cadmium (Cd) in transgenic Arabidopsis thaliana. A significant increase in biomass production, Cd uptake and translocation occurs in enzyme-transfected Arabidopsis plants compared with wild type when grown under Cd stress)
Cloning: expressed in Arabidopsis thaliana
Names used: CCoAOMT

Rakoczy, M.; Femiak, I.; Alejska, M.; Figlerowicz, M.; Podkowinski, J. Sorghum CCoAOMT and CCoAOMT-like gene evolution, structure, expression and the role of conserved amino acids in protein activity (2018), Mol. Genet. Genomics, 293, 1077-1089 .
Organisms: Sorghum bicolor
Protein: cultivar RONA1
Natural substrates and products: S-adenosyl-L-methionine + caffeoyl-CoA -> S-adenosyl-L-homocysteine + feruloyl-CoA
Function: physiological function (the enzyme is important for lignification)
Localisation: chloroplast (isoforms CCoAOMT-2, -3, -5, and -7); cytoplasm (isoforms CCoAOMT-1, -3, -4, -5, and -6)
Source tissue: leaf (highest expression of isoforms CCoAOMT-1 and CCoAOMT-4); seed (immature seeds, highest expression of isoform CCoAOMT-4); stem (highest expression of isoforms CCoAOMT-1 and CCoAOMT-4)
Subunits: x * 15910, isoform CCoAOMT-6, calculated from amino acid sequence; x * 25730, isoform CCoAOMT-2, calculated from amino acid sequence; x * 27230, isoform CCoAOMT-4, calculated from amino acid sequence; x * 27360, isoform CCoAOMT-3, calculated from amino acid sequence; x * 28760, isoform CCoAOMT-5, calculated from amino acid sequence; x * 29070, isoform CCoAOMT-1, calculated from amino acid sequence; x * 32990, isoform CCoAOMT-7, calculated from amino acid sequence
pI: 4.4 (isoform CCoAOMT-6, calculated from amino acid sequence); 4.9 (isoform CCoAOMT-4, calculated from amino acid sequence); 5.1 (isoform CCoAOMT-1, calculated from amino acid sequence); 5.1 (isoform CCoAOMT-2, calculated from amino acid sequence); 5.3 (isoform CCoAOMT-5, calculated from amino acid sequence); 5.4 (isoform CCoAOMT-3, calculated from amino acid sequence); 9.1 (isoform CCoAOMT-7, calculated from amino acid sequence)
Names used: CCoAOMT-1 (isoform); CCoAOMT-like

Xu, R.X.; Zhao, Y.; Gao, S.; Zhang, Y.Y.; Li, D.D.; Lou, H.X.; Cheng, A.X. Functional characterization of a plastidal cation-dependent O-methyltransferase from the liverwort Plagiochasma appendiculatum (2015), Phytochemistry, 118, 33-41 .
Organisms: Plagiochasma appendiculatum
Protein: A0A0U2YR01
Substrates and products: no activity with kaempferol and dihydrokaempferol; S-adenosyl-L-methionine + caffeic acid -> S-adenosyl-L-homocysteine + ferulic acid; S-adenosyl-L-methionine + caffeoyl alcohol -> S-adenosyl-L-homocysteine + coniferyl alcohol; S-adenosyl-L-methionine + caffeoyl aldehyde -> S-adenosyl-L-homocysteine + coniferaldehyde; S-adenosyl-L-methionine + caffeoyl-CoA -> S-adenosyl-L-homocysteine + feruloyl-CoA; S-adenosyl-L-methionine + coniferaldehyde -> S-adenosyl-L-homocysteine + sinapaldehyde; S-adenosyl-L-methionine + coniferyl alcohol -> S-adenosyl-L-homocysteine + sinapyl alcohol; S-adenosyl-L-methionine + eriodictyol -> S-adenosyl-L-homocysteine + homoeriodictyol + hesperetin; S-adenosyl-L-methionine + esculetin -> S-adenosyl-L-homocysteine + scopoletin; S-adenosyl-L-methionine + ferulic acid -> S-adenosyl-L-homocysteine + sinapic acid; S-adenosyl-L-methionine + luteolin -> S-adenosyl-L-homocysteine + chrysoeriol; S-adenosyl-L-methionine + quercetin -> S-adenosyl-L-homocysteine + isorhamnetin (best substrate)
Metals and ions: Mg2+ (required for activity)
KM: 0.04388 mM for quercetin (at pH 7.5 and 37°C); 0.08382 mM for eriodictyol (at pH 7.5 and 37°C)
kcat: 0.067 s-1 for eriodictyol (at pH 7.5 and 37°C); 0.156 s-1 for quercetin (at pH 7.5 and 37°C)
kcat/KM: 0.794 mM-1 s-1 for eriodictyol (at pH 7.5 and 37°C); 3.552 mM-1 s-1 for quercetin (at pH 7.5 and 37°C)
Specific activity: 0.00271 µmol/min/mg (with coniferyl alcohol as substrate, at pH 7.5 and 37°C); 0.00443 µmol/min/mg (with esculetin as substrate, at pH 7.5 and 37°C); 0.00569 µmol/min/mg (with coniferaldehyde as substrate, at pH 7.5 and 37°C); 0.00705 µmol/min/mg (with caffeoyl aldehyde as substrate, at pH 7.5 and 37°C); 0.00897 µmol/min/mg (with caffeoyl-CoA as substrate, at pH 7.5 and 37°C); 0.01607 µmol/min/mg (with caffeoyl alcohol as substrate, at pH 7.5 and 37°C); 0.01923 µmol/min/mg (with ferulic acid as substrate, at pH 7.5 and 37°C); 0.02016 µmol/min/mg (with caffeic acid as substrate, at pH 7.5 and 37°C); 0.04714 µmol/min/mg (with eriodictyol as substrate, at pH 7.5 and 37°C); 0.05666 µmol/min/mg (with luteolin as substrate, at pH 7.5 and 37°C); 0.12782 µmol/min/mg (with quercetin as substrate, at pH 7.5 and 37°C)
Localisation: plastid
Variants: L110A (the mutant shows about 9% of wild type activity with caffeic acid as substrate); L110G (the mutant shows about 9% of wild type activity with caffeic acid as substrate); L110S (the mutant shows about 9% of wild type activity with caffeic acid as substrate); L110V (the mutant shows about 29% of wild type activity with caffeic acid as substrate); L110Y (the mutant shows about 77% of wild type activity with caffeic acid as substrate)
Subunits: x * 33710, calculated from amino acid sequence; x * 54000, His-tagged enzyme, SDS-PAGE
pI: 5.4 (calculated from amino acid sequence)
Cloning: expressed as GFP fusion protein in Escherichia coli and Nicotiana tabacum
Purification: nickel column chromatography
Names used: CCoAOMT; OMT1

Liu, H.; Xu, R.X.; Zhang, X.S.; Zhu, T.T.; Lou, H.X.; Cheng, A.X. The identification and functional characterization of three liverwort class I O-methyltransferases (2019), Phytochemistry, 159, 190-198 .
Organisms: Haplomitrium mnioides, Marchantia emarginata, Marchantia paleacea, Plagiochasma appendiculatum
Protein: A0A0U2YR01 [Plagiochasma appendiculatum]
Substrates and products: no activity with catechol, kaempferol, caffeoyl aldehyde, caffeoyl acid, coniferyl aldehyde, and coniferyl alcohol [Plagiochasma appendiculatum]; no activity with catechol, kaempferol, coniferyl aldehyde, and coniferyl alcohol [Marchantia paleacea, Haplomitrium mnioides, Marchantia emarginata]; S-adenosyl-L-methionine + baicalein -> S-adenosyl-L-homocysteine + ? [Marchantia paleacea, Plagiochasma appendiculatum, Haplomitrium mnioides, Marchantia emarginata]; S-adenosyl-L-methionine + caffeic acid -> S-adenosyl-L-homocysteine + ? [Marchantia paleacea, Haplomitrium mnioides, Marchantia emarginata]; S-adenosyl-L-methionine + caffeic alcohol -> S-adenosyl-L-homocysteine + ? [Marchantia paleacea, Plagiochasma appendiculatum, Haplomitrium mnioides, Marchantia emarginata]; S-adenosyl-L-methionine + caffeoyl aldehyde -> S-adenosyl-L-homocysteine + ? [Marchantia paleacea, Haplomitrium mnioides, Marchantia emarginata]; S-adenosyl-L-methionine + caffeoyl-CoA -> S-adenosyl-L-homocysteine + feruloyl-CoA [Marchantia paleacea, Plagiochasma appendiculatum, Haplomitrium mnioides, Marchantia emarginata]; S-adenosyl-L-methionine + eriodictyol -> S-adenosyl-L-homocysteine + ? [Marchantia paleacea, Plagiochasma appendiculatum, Haplomitrium mnioides, Marchantia emarginata]; S-adenosyl-L-methionine + esculetin -> S-adenosyl-L-homocysteine + ? [Marchantia paleacea, Plagiochasma appendiculatum, Haplomitrium mnioides, Marchantia emarginata]; S-adenosyl-L-methionine + luteolin -> S-adenosyl-L-homocysteine + ? [Marchantia paleacea, Plagiochasma appendiculatum, Haplomitrium mnioides, Marchantia emarginata]; S-adenosyl-L-methionine + quercetin -> S-adenosyl-L-homocysteine + ? [Marchantia paleacea, Plagiochasma appendiculatum, Haplomitrium mnioides, Marchantia emarginata]; S-adenosyl-L-methionine + scutellarein -> S-adenosyl-L-homocysteine + ? [Marchantia paleacea, Plagiochasma appendiculatum, Haplomitrium mnioides, Marchantia emarginata]
Specific activity: 0.00143 µmol/min/mg (with caffeoyl acid as substrate, at pH 7.5 and 37°C) [Marchantia paleacea, Haplomitrium mnioides]; 0.00273 µmol/min/mg (with caffeoyl acid as substrate, at pH 7.5 and 37°C) [Marchantia emarginata]; 0.00338 µmol/min/mg (with caffeoyl-CoA as substrate, at pH 7.5 and 37°C) [Plagiochasma appendiculatum]; 0.00484 µmol/min/mg (with caffeic alcohol as substrate, at pH 7.5 and 37°C) [Plagiochasma appendiculatum]; 0.00518 µmol/min/mg (with esculetin as substrate, at pH 7.5 and 37°C) [Plagiochasma appendiculatum]; 0.0107 µmol/min/mg (with eriodictyol as substrate, at pH 7.5 and 37°C) [Plagiochasma appendiculatum]; 0.01285 µmol/min/mg (with luteolin as substrate, at pH 7.5 and 37°C) [Plagiochasma appendiculatum]; 0.01289 µmol/min/mg (with caffeoyl aldehyde as substrate, at pH 7.5 and 37°C) [Haplomitrium mnioides]; 0.01339 µmol/min/mg (with quercetin as substrate, at pH 7.5 and 37°C) [Plagiochasma appendiculatum]; 0.0174 µmol/min/mg (with caffeoyl aldehyde as substrate, at pH 7.5 and 37°C) [Marchantia paleacea, Marchantia emarginata]; 0.01824 µmol/min/mg (with caffeoyl-CoA as substrate, at pH 7.5 and 37°C) [Haplomitrium mnioides]; 0.0186 µmol/min/mg (with caffeoyl-CoA as substrate, at pH 7.5 and 37°C) [Marchantia emarginata]; 0.02084 µmol/min/mg (with caffeic alcohol as substrate, at pH 7.5 and 37°C) [Haplomitrium mnioides]; 0.02325 µmol/min/mg (with caffeoyl-CoA as substrate, at pH 7.5 and 37°C) [Marchantia paleacea]; 0.03412 µmol/min/mg (with scutellarein as substrate, at pH 7.5 and 37°C) [Marchantia paleacea]; 0.03572 µmol/min/mg (with baicalein as substrate, at pH 7.5 and 37°C) [Plagiochasma appendiculatum]; 0.03592 µmol/min/mg (with luteolin as substrate, at pH 7.5 and 37°C) [Haplomitrium mnioides]; 0.04291 µmol/min/mg (with caffeic alcohol as substrate, at pH 7.5 and 37°C) [Marchantia paleacea]; 0.044 µmol/min/mg (with eriodictyol as substrate, at pH 7.5 and 37°C) [Haplomitrium mnioides]; 0.04726 µmol/min/mg (with caffeic alcohol as substrate, at pH 7.5 and 37°C) [Marchantia emarginata]; 0.04961 µmol/min/mg (with baicalein as substrate, at pH 7.5 and 37°C) [Marchantia paleacea]; 0.05067 µmol/min/mg (with scutellarein as substrate, at pH 7.5 and 37°C) [Plagiochasma appendiculatum]; 0.06077 µmol/min/mg (with quercetin as substrate, at pH 7.5 and 37°C) [Haplomitrium mnioides]; 0.06396 µmol/min/mg (with quercetin as substrate, at pH 7.5 and 37°C) [Marchantia emarginata]; 0.06852 µmol/min/mg (with luteolin as substrate, at pH 7.5 and 37°C) [Marchantia paleacea]; 0.07092 µmol/min/mg (with scutellarein as substrate, at pH 7.5 and 37°C) [Haplomitrium mnioides]; 0.07201 µmol/min/mg (with eriodictyol as substrate, at pH 7.5 and 37°C) [Marchantia emarginata]; 0.07343 µmol/min/mg (with baicalein as substrate, at pH 7.5 and 37°C) [Haplomitrium mnioides]; 0.07787 µmol/min/mg (with eriodictyol as substrate, at pH 7.5 and 37°C) [Marchantia paleacea]; 0.07834 µmol/min/mg (with luteolin as substrate, at pH 7.5 and 37°C) [Marchantia emarginata]; 0.08656 µmol/min/mg (with quercetin as substrate, at pH 7.5 and 37°C) [Marchantia paleacea]; 0.08675 µmol/min/mg (with scutellarein as substrate, at pH 7.5 and 37°C) [Marchantia emarginata]; 0.08976 µmol/min/mg (with baicalein as substrate, at pH 7.5 and 37°C) [Marchantia emarginata]; 0.10781 µmol/min/mg (with esculetin as substrate, at pH 7.5 and 37°C) [Haplomitrium mnioides]; 0.19117 µmol/min/mg (with esculetin as substrate, at pH 7.5 and 37°C) [Marchantia paleacea]; 0.22432 µmol/min/mg (with esculetin as substrate, at pH 7.5 and 37°C) [Marchantia emarginata]
Cloning: expressed in Escherichia coli [Marchantia paleacea, Plagiochasma appendiculatum, Haplomitrium mnioides, Marchantia emarginata]
Names used: caffeoyl coenzyme A O-methyltransferase [Marchantia paleacea, Plagiochasma appendiculatum, Haplomitrium mnioides, Marchantia emarginata]; CCoAOMT [Marchantia paleacea, Plagiochasma appendiculatum, Haplomitrium mnioides, Marchantia emarginata]; F6OMT [Plagiochasma appendiculatum]; OMT1 [Marchantia paleacea, Haplomitrium mnioides, Marchantia emarginata]